Text mining of the figure suggests these Homo sapiens genes: APAF1, DIABLO, HTRA2, XIAP

Caption: Diverse cellular stresses such as DNA damage, ER stress, and metabolic stress activate the intrinsic pathway leading to mitochondrial outer membrane permeabilization (MOMP). MOMP allows for the release of cytochrome c, second mitochondria-derived activator of caspases/ direct IAP binding protein with low pI (Smac/DIABLO), and Omi/ high temperature requirement protein A2 (HtrA2) from the mitochondrial intermembrane space. Cytochrome c binds to the WD repeats (red rectangle) of apoptotic peptidase activating factor 1 (APAF1), inducing a conformational change that opens up the molecule. This allows multiple molecules of APAF1 to oligomerize and assemble into the APAF1 apoptosome. The apoptosome recruits and activates caspase-9, which then activates caspase-3 and caspase-7 leading to apoptosis. Smac/DIABLO and Omi/HtrA2 bind to XIAP to prevent it from inhibiting active caspases.
Paper: Targeting apoptotic caspases in cancer. Ashley Boice, et al. Biochim Biophys Acta Mol Cell Res. ;1867(6):118688-118688. PMC7155770, F3
Pathway figure: Mitochondrial pathway of apoptosis
